Snowflake vitreoretinal degeneration
KEGG disease H02077
Category: Nervous system disease

Snowflake vitreoretinal degeneration (SVD) is an autosomal dominant retinal degeneration characterized by small yellow-white dots in the retina, fibrillar anomaly of the vitreous humor, and retinal detachment. Mutations in KCNJ13 cause SVD.

## Genes
- KCNJ13 (potassium inwardly rectifying channel subfamily J member 13)

## Parent group
- Vitreoretinal degeneration

## Classification
- Human diseases in ICD-11 classification > 09 Diseases of the visual system > Disorders of the eyeball posterior segment > Disorders of the retina > 9B70  Inherited retinal dystrophies

## Cross-references
- ICD-11: 9B70
- MeSH: C536677
- OMIM: 193230

## References
- Hejtmancik JF et al. Mutations in KCNJ13 cause autosomal-dominant snowflake vitreoretinal degeneration. Am J Hum Genet 82:174-80 (2008) doi:10.1016/j.ajhg.2007.08.002
- Jiao X et al. Genetic linkage of snowflake vitreoretinal degeneration to chromosome 2q36. Invest Ophthalmol Vis Sci 45:4498-503 (2004) doi:10.1167/iovs.04-0722
